Tyramine
Rhipicephalus microplus, Comparative Toxicogenomics Database, MeSH D014439

Tyramine results in increased activity of protein:
- TYRR (PMID 27986436)

Interactions in context:
- 1,4-cineole promotes the reaction [Tyramine results in increased activity of TYRR protein] (PMID 27986436)
- carvacrol promotes the reaction [Tyramine results in increased activity of TYRR protein] (PMID 27986436)
- isoeugenol promotes the reaction [Tyramine results in increased activity of TYRR protein] (PMID 27986436)
- piperonyl alcohol inhibits the reaction [Tyramine results in increased activity of TYRR protein] (PMID 27986436)
- piperonyl alcohol promotes the reaction [Tyramine results in increased activity of TYRR protein] (PMID 27986436)
